Pathway: AMP biosynthesis via de novo pathway
Organism: Rhodopirellula baltica (strain DSM 10527 / NCIMB 13988 / SH1)

Class: Purine metabolism

Sub-pathway: AMP from IMP
Step 1 of 2: Adenylosuccinate synthetase, gene purA (RB12924), UniProt Q7UHW3, EC 6.3.4.4
  IMP + L-aspartate + GTP = N(6)-(1,2-dicarboxyethyl)-AMP + GDP + phosphate + 2 H(+) [RHEA:15753]
  Cofactors: Mg(2+)
  Location: Cytoplasm
  Function: Plays an important role in the de novo pathway of purine nucleotide biosynthesis. Catalyzes the first committed step in the biosynthesis of AMP from IMP.
  Evidence for the pathway: by sequence model
